Pathway figure: Mitochondria-Targeted SmsHSP24.1 Overexpression Stimulates Early Seedling Vigor and Stress Tolerance by Multi-Pathway Transcriptome-Reprogramming
Paper: Mitochondria-Targeted SmsHSP24.1 Overexpression Stimulates Early Seedling Vigor and Stress Tolerance by Multi-Pathway Transcriptome-Reprogramming. Muslima Khatun, et al. Front Plant Sci. 2021;12:741898. PMC8649800, F9

Caption: Hypothetical model for understanding the molecular mechanism of SmsHSP24.1-mediated plant abiotic stress response. Overexpression of SmsHSP24.1 might interact with mitochondrial electron transport chain (ETC) which leads to increased ROS. A set of reactive oxygen species (ROS) scavenging enzymes of the glutathione (GHS) pathway also upregulated and maintains ROS below lethal dose which might act as a transcriptional activation signal of several stress-induced transcription factors and ultimately lead to change in global transcription.
